MNXR198375: S-adenosyl-L-methionine:1,6-didemethyltoxoflavin N6-methyltransferase (reumycin-forming)

Reaction: 1,6-didemethyltoxoflavin + S-adenosyl-L-methionine = S-adenosyl-L-homocysteine + reumycin + H(+)
Mass and charge balanced.
EC numbers: 2.1.1.349 (toxoflavin synthase)

The same reaction in each source database:
- KEGG R12157 (S-adenosyl-L-methionine:1,6-didemethyltoxoflavin N6-methyltransferase (reumycin-forming)): S-Adenosyl-L-methionine + 1,6-Didemethyltoxoflavin <=> S-Adenosyl-L-homocysteine + Reumycin
- MetaCyc RXN-19530: S-adenosyl-L-methionine + 1,6-didemethyltoxoflavin => reumycin + S-adenosyl-L-homocysteine + H+
- Rhea 56848: 1,6-didemethyltoxoflavin + S-adenosyl-L-methionine = reumycin + S-adenosyl-L-homocysteine + H(+)
